superpathway of alanine biosynthesis (PWY0-1061)

Organism: Pseudomonas aeruginosa PAO1
Source: PAMDB

Proteins:
Branched-chain-amino-acid aminotransferase (ilvE, PA5013); Alanine racemase, catabolic (dadX, PA5302); Alanine racemase, biosynthetic (alr, PA4930); Cysteine desulfurase (iscS, PA3814); Uncharacterized aminotransferase yfbQ (yfbQ, PA2828)

Metabolites:
L-cysteine; pyruvate; L-alanine; D-alanine; 2-oxoglutarate; L-valine; L-glutamate; 3-methyl-2-oxobutanoate